cernilton
Rattus norvegicus, Comparative Toxicogenomics Database, MeSH C010070

Effects on cell and tissue processes:
- cernilton affects ATP metabolic process, in Muscles (PMID 6537126)
- [cernilton affects ATP metabolic process] which results in increased abundance of Adenosine Triphosphate, in Muscles (PMID 6537126)
- cernilton results in increased cellular respiration, in Muscles (PMID 6537126)
- cernilton results in increased lactate dehydrogenase activity, in Muscles (PMID 6537126)
- cernilton results in increased pyruvate kinase activity, in Muscles (PMID 6537126)
